Organism: Frankia alni (strain DSM 45986 / CECT 9034 / ACN14a)

Sub-pathway: dimethylallyl diphosphate from isopentenyl diphosphate
Step 1 of 1: Isopentenyl-diphosphate Delta-isomerase, gene idi (FRAAL6504), UniProt Q0RBQ7, EC 5.3.3.2
  isopentenyl diphosphate = dimethylallyl diphosphate [RHEA:23284]
  Cofactors: Mg(2+), Mn(2+)
  Location: Cytoplasm
  Evidence for the pathway: by sequence model

Pathway: dimethylallyl diphosphate biosynthesis (isoprenoid biosynthesis) in Frankia alni (strain DSM 45986 / CECT 9034 / ACN14a).
